MODEL1803120003 (BioModels MODEL1803120003)


Functions
- uniform(a, b) = (a + b) / 2
- min(a, b) = {a if a < b; otherwise b}

Parameters
SimulationSize = 100 item^0; InstructionNumber = 0; Random = -1; Time = -1; Healthy = 0; Sick = 0; Dead = 0

Initial assignments
- Healthy = selector(1, d0)
- Sick = selector(0, d0)
- Dead = selector(0, d0)

Events
- TimeIncrease: when selector(InstructionNumber, d0) = 0, after a delay of 1, set Time = selector(Time, d0) + 1, InstructionNumber = 0.1
- ResultSamplePoint: when selector(InstructionNumber, d0) = 0.1, after a delay of 1, set InstructionNumber = 0.2
- Terminate: when selector(InstructionNumber, d0) = 0.2 and selector(Dead, d0) = 0 and selector(Time, d0) < 10, after a delay of 1, set InstructionNumber = 1
- Healthy_Transition_Lead: when selector(InstructionNumber, d0) = 1, after a delay of 1, set Random = uniform(0, 1), InstructionNumber = 1.5
- Healthy_Transition_0: when selector(InstructionNumber, d0) = 1.5 and selector(Healthy, d0) = 1 and selector(Random, d0) >= 0 and selector(Random, d0) < 0 + 0.01, after a delay of 1, set Healthy = 0, Dead = 1, InstructionNumber = 0
- Healthy_Transition_1: when selector(InstructionNumber, d0) = 1.5 and selector(Healthy, d0) = 1 and selector(Random, d0) >= 0 + 0.01 and selector(Random, d0) < 0 + 0.01 + 0.2, after a delay of 1, set Healthy = 0, Sick = 1, InstructionNumber = 0
- Healthy_Transition_2: when selector(InstructionNumber, d0) = 1.5 and selector(Healthy, d0) = 1 and selector(Random, d0) >= 0 + 0.01 + 0.2 and selector(Random, d0) < 1, after a delay of 1, set InstructionNumber = 0
- Sick_Transition_Lead: when selector(InstructionNumber, d0) = 1, after a delay of 1, set Random = uniform(0, 1), InstructionNumber = 1.5
- Sick_Transition_0: when selector(InstructionNumber, d0) = 1.5 and selector(Sick, d0) = 1 and selector(Random, d0) >= 0 and selector(Random, d0) < 0 + 0.1, after a delay of 1, set Sick = 0, Healthy = 1, InstructionNumber = 0
- Sick_Transition_1: when selector(InstructionNumber, d0) = 1.5 and selector(Sick, d0) = 1 and selector(Random, d0) >= 0 + 0.1 and selector(Random, d0) < 0 + 0.1 + 0.3, after a delay of 1, set Sick = 0, Dead = 1, InstructionNumber = 0
- Sick_Transition_2: when selector(InstructionNumber, d0) = 1.5 and selector(Sick, d0) = 1 and selector(Random, d0) >= 0 + 0.1 + 0.3 and selector(Random, d0) < 1, after a delay of 1, set InstructionNumber = 0